DDX5: innate immunity interactions
Curated in InnateDB. Organism: Homo sapiens.

- EEB physically associates with DDX5 (physical association). anti bait coimmunoprecipitation, epithelial cell, prostate gland, PMID 24457600
- RNF2 (RING1B) physically associates with DDX5 (physical association). anti bait coimmunoprecipitation, epithelial cell, prostate gland, PMID 24457600
- TNFRSF10B (TRAIL-R2) physically associates with DDX5 (P68) (physical association). coimmunoprecipitation, pancreatic ductal cell, pancreatic adenocarcinoma cell line, PMID 24120475
- TNFRSF10B (TRAIL-R2) physically associates with microprocessor complex (DROSHA, DGCR8) and accessory proteins DDX5, ILF2, ILF3, and hnRNPA1 (complex assembly). coimmunoprecipitation, epithelial cell, carcinoma cell, PMID 24120475
- TNFRSF10B (TRAIL-R2) physically associates with microprocessor complex (DROSHA, DGCR8) and accessory proteins DDX5, ILF2, ILF3, and hnRNPA1 (complex assembly). confocal microscopy, epithelial cell, carcinoma cell line, PMID 24120475